MNXR146055: phosphatidylinositol-4-phosphate 3-kinase

Reaction: H(+) + ADP + a 1-phosphatidyl-1D-myo-inositol 3,4-bisphosphate = ATP + a 1-phosphatidyl-1D-myo-inositol 4-phosphate
Mass and charge balanced.
Compounds:
- H(+) (MNXM1; mnx:PROTON), H, charge 1, SMILES [H+]
- ADP (MNXM40333; chebi:456216), C10H12N5O10P2, charge -3, SMILES NC1=NC=NC2=C1N=CN2[C@@H]1O[C@H](COP(=O)([O-])OP(=O)([O-])[O-])[C@@H](O)[C@H]1O
- a 1-phosphatidyl-1D-myo-inositol 3,4-bisphosphate (MNXM732415; metacycM:1-PHOSPHATIDYL-1D-MYO-INOSITOL-34-BISPH), C11H14O19P3*2, charge -5, SMILES [*]C(=O)OC[C@H](COP(=O)([O-])O[C@H]1[C@H](O)[C@@H](O)[C@H](OP(=O)([O-])[O-])[C@@H](OP(=O)([O-])[O-])[C@H]1O)OC([*])=O
- ATP (MNXM3; chebi:30616), C10H12N5O13P3, charge -4, SMILES NC1=NC=NC2=C1N=CN2[C@@H]1O[C@H](COP(=O)([O-])OP(=O)([O-])OP(=O)([O-])[O-])[C@@H](O)[C@H]1O
- a 1-phosphatidyl-1D-myo-inositol 4-phosphate (MNXM727358; metacycM:CPD-1108), C11H15O16P2*2, charge -3, SMILES [*]C(=O)OC[C@H](COP(=O)([O-])O[C@H]1[C@H](O)[C@@H](O)[C@H](OP(=O)([O-])[O-])[C@@H](O)[C@H]1O)OC([*])=O
EC numbers: 2.7.1.154 (phosphatidylinositol-4-phosphate 3-kinase)

The same reaction in each source database:
- MetaCyc 2.7.1.154-RXN: a 1-phosphatidyl-1D-myo-inositol 4-phosphate + ATP => a 1-phosphatidyl-1D-myo-inositol 3,4-bisphosphate + ADP + H+
